Paper: PMC9656124
Pathway figure: Design, Synthesis, and Antiproliferative Activity of Novel Neocryptolepine–Rhodanine Hybrids
